galactosylcyclitol biosynthesis

Organisms with evidence: Lens culinaris, Vigna angularis
Source: PlantCyc 17.0

Steps:
1. D-pinitol + galactinol => galactopinitol A + myo-inositol (EC 2.4.1; RXN-8277)
   enzyme: galactosyltransferase [Pisum sativum], encoded by STS1; evidence: PMID 11675396. Note: A stachyose synthase (STS) was purified to homogeneity (619-fold) from developing seeds of pea (Pisum sativum). The protein cross-reacted with polyclonal antibodies raised against the Adzuki bean galactosylononitol synthase / stachyose synthase. In addition to its stachyose synthase activity, the protein was consistently associated with verbascose synthase activity throughout the purification procedure. Several substrates were tested with the purified enzyme, of which raffinose, stachyose, D-pinitol, D-ononitol, and sequoyitol were effectively utilized. D-galactosylononitol, the galactosylated product of D-ononitol could in turn be used as galactosyl donor in the reaction when raffinose and stachyose were used as acceptor substrates. Interestingly, the incubation of verbascose and galactinol led to the formation of a compound which was postulated, based on its retention time, to be ajugose, although the lack of standard prevented the confirmation of this hypothesis. It was also shown that the enzyme could hydrolyze terminal galactose residues from its substrate, albeit at a rate less efficient than that of the galactosyltransferase reaction. Incidentally, the enzyme was unable to transfer galactose to sucrose. In a subsequent report, the gene encoding the STS enzyme was cloned and recombinantly expressed in insect cells.
   enzyme: stachyose synthase [Lens culinaris], gene not recorded; evidence: PMID 10334866. Note: A stachyose synthase was purified to homogeneity (313-fold) from mature seeds of lentil (Lens culinaris). Following purification to homogeneity, the protein was shown to have a native mass of 99 kDa (determined by size-exclusion chromatography), whilst the denatured mass was assessed at 88.6 kDa (SDS-PAGE). The protein was therefore speculated to be monomeric. The enzyme was shown to use a variety of substrates in the presence of galactinol as galactosyl donor: D-ononitol, raffinose, D-pinitol and galactopinitol A. Additionally, sequoyitol and scyllo-inositol were also shown to act as substrates for the reaction but the nature of the products catalyzed remained elusive. Furthermore, sucrose, stachyose, 1L-chiro-inositol,D-bornesitol, L-bornesitol, L-quebrachitol, and muco-inositol did not serve as substrates.
2. galactopinitol A + galactinol => ciceritol + myo-inositol (EC 2.4.1; RXN-8279)
   enzyme: stachyose synthase [Lens culinaris], gene not recorded; evidence: PMID 10334866. Note: A stachyose synthase was purified to homogeneity (313-fold) from mature seeds of lentil (Lens culinaris). Following purification to homogeneity, the protein was shown to have a native mass of 99 kDa (determined by size-exclusion chromatography), whilst the denatured mass was assessed at 88.6 kDa (SDS-PAGE). The protein was therefore speculated to be monomeric. The enzyme was shown to use a variety of substrates in the presence of galactinol as galactosyl donor: D-ononitol, raffinose, D-pinitol and galactopinitol A. Additionally, sequoyitol and scyllo-inositol were also shown to act as substrates for the reaction but the nature of the products catalyzed remained elusive. Furthermore, sucrose, stachyose, 1L-chiro-inositol,D-bornesitol, L-bornesitol, L-quebrachitol, and muco-inositol did not serve as substrates.
3. D-pinitol + galactinol => galactopinitol B + myo-inositol (EC 2.4.1; RXN-8278)
   enzyme: stachyose synthase [Lens culinaris], gene not recorded; evidence: PMID 10334866. Note: A stachyose synthase was purified to homogeneity (313-fold) from mature seeds of lentil (Lens culinaris). Following purification to homogeneity, the protein was shown to have a native mass of 99 kDa (determined by size-exclusion chromatography), whilst the denatured mass was assessed at 88.6 kDa (SDS-PAGE). The protein was therefore speculated to be monomeric. The enzyme was shown to use a variety of substrates in the presence of galactinol as galactosyl donor: D-ononitol, raffinose, D-pinitol and galactopinitol A. Additionally, sequoyitol and scyllo-inositol were also shown to act as substrates for the reaction but the nature of the products catalyzed remained elusive. Furthermore, sucrose, stachyose, 1L-chiro-inositol,D-bornesitol, L-bornesitol, L-quebrachitol, and muco-inositol did not serve as substrates.
4. D-ononitol + galactinol => D-galactosylononitol + myo-inositol (EC 2.4.1; RXN-8281)
   enzyme: galactosyltransferase [Pisum sativum], encoded by STS1; evidence: PMID 11675396. Note: A stachyose synthase (STS) was purified to homogeneity (619-fold) from developing seeds of pea (Pisum sativum). The protein cross-reacted with polyclonal antibodies raised against the Adzuki bean galactosylononitol synthase / stachyose synthase. In addition to its stachyose synthase activity, the protein was consistently associated with verbascose synthase activity throughout the purification procedure. Several substrates were tested with the purified enzyme, of which raffinose, stachyose, D-pinitol, D-ononitol, and sequoyitol were effectively utilized. D-galactosylononitol, the galactosylated product of D-ononitol could in turn be used as galactosyl donor in the reaction when raffinose and stachyose were used as acceptor substrates. Interestingly, the incubation of verbascose and galactinol led to the formation of a compound which was postulated, based on its retention time, to be ajugose, although the lack of standard prevented the confirmation of this hypothesis. It was also shown that the enzyme could hydrolyze terminal galactose residues from its substrate, albeit at a rate less efficient than that of the galactosyltransferase reaction. Incidentally, the enzyme was unable to transfer galactose to sucrose. In a subsequent report, the gene encoding the STS enzyme was cloned and recombinantly expressed in insect cells.
   enzyme: galactosyltransferase [Pisum sativum], encoded by RFS; evidence: PMID 12244450. Note: A raffinose synthase (RFS) was partially purified from maturing seeds of pea (Pisum sativum); the gene encoding this protein was cloned and the protein expressed in a baculovirus expression system. The enzyme was tested both in its non-purified form (from the crude extract of baculovirus-infected insect cells) and in its partially-purified form: the same activity was demonstrated in both systems. The enzyme catalyzes the formation of raffinose from sucrose and galactinol. In addition to galactinol, the enzyme was able to use galactosylononitol; and sucrose could be replaced by D-ononitol or D-pinitol. In the latter case, the authors of the study did not specify whether the product of the reaction was galactopinitol A, galactopinitol B or a mixture of both. Raffinose itself could not be used as an acceptor.
   enzyme: galactosylononitol synthase [Vigna angularis], encoded by STS1; inhibited by raffinose (competitive); evidence: PMID 9576785, 10652123. Note: A stachyose synthase was purified to homogeneity (244-fold) from mature seeds of Adzuki bean (Vigna angularis). Following size-exclusion chromatography, two peaks were detected: a minor peak of native 283 kDa and a major peak of 110 kDa. On SDS-PAGE gels, both peaks were resolved to a 90.1 kDa band. The enzyme was shown to use a variety of substrates in the presence of galactinol as galactosyl donor: raffinose, D-ononitol, and sequoyitol. Additionally, scyllo-inositol, 1-O-methyl-scyllo-inositol and epi-inositol were also shown to act as substrates for the reaction albeit less effectively. The naturally-occuring D-pinitol was only accepted at very low rates. myo-inositol was shown to be the most effective galactosyl acceptor. Furthermore, myo-inositol derivatives modified at position C-1or C-3 did not act as galactosyl acceptors: sucrose, stachyose, 1L-chiro-inositol,D-bornesitol, 1D-chiro-inositol, 1L-chiro-inositol, L-quebrachitol, muco-inositol and 1-O-methyl-muco-inositol did not serve as substrates. N-terminal sequencing of the purified protein revealed a single sequence of 24 amino acids: NDPVNATLGLEPSEKVFDLLDGKL. The cDNA encoding the aforementioned enzyme was isolated. The cDNA was heterologously expressed in insect cell and was shown to encode an enzyme, the activity of which, when tested from crude extracts, were similar to that of the purified enzyme previously reported.
   enzyme: galactosylononitol synthase [Lens culinaris], gene not recorded; evidence: PMID 10334866. Note: A stachyose synthase was purified to homogeneity (313-fold) from mature seeds of lentil (Lens culinaris). Following purification to homogeneity, the protein was shown to have a native mass of 99 kDa (determined by size-exclusion chromatography), whilst the denatured mass was assessed at 88.6 kDa (SDS-PAGE). The protein was therefore speculated to be monomeric. The enzyme was shown to use a variety of substrates in the presence of galactinol as galactosyl donor: D-ononitol, raffinose, D-pinitol and galactopinitol A. Additionally, sequoyitol and scyllo-inositol were also shown to act as substrates for the reaction but the nature of the products catalyzed remained elusive. Furthermore, sucrose, stachyose, 1L-chiro-inositol,D-bornesitol, L-bornesitol, L-quebrachitol, and muco-inositol did not serve as substrates.

Genes (2): STS1, RFS

Identifier: PWY-5338
Pathway class: Cyclitol Biosynthesis
Expected taxonomic range: Fabaceae
References: PMID 9576785

Summary:
General Information: Plants containing cyclitols often produce, in addition to RFOs (raffinose, stachyose, etc; see ajugose biosynthesis I (galactinol-dependent)), non-reducing galactosylcyclitols. These compounds are often found in seeds of many legumes (lentil, chickpea and soybean ). Like RFOs, these soluble galactosylcyclitols are thought to be involved in carbohydrate storage, dessication tolerance and seed viability. The occurrence of methylated inositol galactosides appears to be limited to seeds [PMID 9576785]. Enzymes of the pathway: The compounds can be synthesized by the same enzymes involved in stachyose biosynthesis and ajugose biosynthesis I (galactinol-dependent) [PMID 9576785].
